Caption: Model depicting the effects of CS exposure on ASM. CS disrupts mitochondrial networking in the ASM by decreasing the expression of the fusion protein Mfn2 and increasing the expression of the fission protein Drp1. In consequence, the bioenergetic function of mitochondria becomes defective, making ATP production more dependent on glycolysis than on oxidative phosphorylation. This switch in metabolic pathway preference (along with other possible mechanisms such as increased ROS production, and increased autophagy/ mitophagy) promotes cell proliferation contributing to airway remodeling.
Paper: Functional Effects of Cigarette Smoke-Induced Changes in Airway Smooth Muscle Mitochondrial Morphology. Bharathi Aravamudan, et al. J Cell Physiol. ;232(5):1053-1068. PMC5247322, F10
Pathway figure: Functional Effects of Cigarette Smoke-Induced Changes in Airway Smooth Muscle Mitochondrial Morphology
